oxalate degradation IV

Source: MetaCyc pathway diagram

Identifier: PWY-6697

Processes:
1. oxalate + O2 + 2 H+ => hydrogen peroxide + 2 CO2
   catalysed by: germin
